Heparan-NAc-glucosaminide (cpd27235) in ModelSEED biochemistry

formula C8H14NO6R, charge 0; SMILES *O[C@H]1O[C@H](CO)[C@@H](O)[C@H](O)[C@H]1NC(C)=O

Synonyms: N-acetyl-a-D-glucosaminide-[heparan sulfate]; N-acetyl-alpha-D-glucosaminide-[heparan sulfate]; N-acetyl-alpha-D-glucosaminyl-(1->4)-beta-D-glucosyluronate-[proteoglycan]; N-acetyl-alpha-D-glucosaminyl-(1->4)-beta-D-glucuronosyl-(1->4)-N-acetyl-alpha-D-glucosaminyl-[proteoglycan]

MetaCyc Heparan-NAc-glucosaminide

Formed in:
- Acetyl-CoA + Heparan-sulfate-D-glucosaminides <=> CoA + H+ + Heparan-NAc-glucosaminide (rxn17483, EC 2.3.1.78)
- UDP-N-acetylglucosamine + Heparan-glucuronate-terminal <=> UDP + H+ + Heparan-NAc-glucosaminide (rxn17573, EC 2.4.1.224)
- UDP-N-acetylglucosamine + beta-D-Glucuronosyl-(1->4)-N-acetyl-alpha-D-glucosaminylproteoglycan + Heparan-glucuronate-terminal <=> UDP + N-Acetyl-alpha-D-glucosaminyl-(1->4)-beta-D-glucuronosyl-(1->4)-N- acetyl-alpha-D-glucosaminylproteoglycan + Heparan-NAc-glucosaminide (rxn27516, EC 2.4.1.224)
Consumed in:
- UDPglucuronate + Heparan-NAc-glucosaminide <=> UDP + Heparan-glucuronate-terminal (rxn17575, EC 2.4.1.225)